hsa-miR-421
Mus musculus, miRTarBase

Content: experimentally tested microRNA to target interactions; genes are those of the organism named

Weak evidence from HITS-CLIP聽, PMID 24038734 (1):
Vmp1
